# S-adenosyl-L-methionine:8-ethyl-12-methyl-3-vinylbacteriochlorophyllide-d C-12(1)-methyltransferase
KEGG reaction R11507

Equation
8-Ethyl-12-methyl-3-vinylbacteriochlorophyllide d + S-Adenosyl-L-methionine <=> 8,12-Diethyl-3-vinylbacteriochlorophyllide d + S-Adenosyl-L-homocysteine

Compounds
- S-Adenosyl-L-methionine (C00019, C15H22N6O5S)
- S-Adenosyl-L-homocysteine (C00021, C14H20N6O5S)
- 8-Ethyl-12-methyl-3-vinylbacteriochlorophyllide d (C18157, C33H32MgN4O3)
- 8,12-Diethyl-3-vinylbacteriochlorophyllide d (C21427, C34H34MgN4O3)

Substrate-product pairs
- 8-Ethyl-12-methyl-3-vinylbacteriochlorophyllide d / 8,12-Diethyl-3-vinylbacteriochlorophyllide d (RC03457)

Pathways
- Porphyrin metabolism (map00860)
- Biosynthesis of secondary metabolites (map01110)

Enzymes
- bacteriochlorophyllide d C-121-methyltransferase (EC 2.1.1.331)

Orthologs
- bacteriochlorophyllide d C-12(1)-methyltransferase (bchR, K13602)

Comment
- radical SAM

Cross-references
- RHEA: 49171
